Pathway figure: Schematic demonstration of PHB-mediated survival or apoptosis responses in multiple cellular compartments of different cell types and molecular mechanism involved
Paper: Multifaceted role of prohibitin in cell survival and apoptosis. Ya-Ting Peng, et al. Apoptosis. 2015;20(9):1135-1149. PMC4531144, Fig. 1
Possible Homo sapiens genes, matched automatically to the figure's text: PHB1, PHB2, OPA1

Caption: Schematic demonstration of PHB-mediated survival or apoptosis responses in multiple cellular compartments of different cell types and molecular mechanism involved. At the outer plasma membrane, PHB1 mediates the endocytosis of a pro-apoptotic peptide in the induction of apoptosis in the adipose vasculature. At the inner plasma membrane, membrane-localized PHB1 or PHB2 associate with C-Raf and is involved in the activation of the Raf-mitogen-associated protein kinase kinase (MEK)-extracellular signal-regulated kinase (ERK) signaling pathway, which can promote cancer cell survival. The serine/threonine-protein kinase (AKT) can phosphorylate PHB1 in the cytoplasm and promotes PHB1 mitochondrial translocation to induce bladder cancer proliferation. The anticancer agent rocaglamides mediates the pro-apoptotic action by disrupting the PHB1/C-Raf or PHB2/C-Raf interaction. However, increased membrane localization of PHB1 and the PHB1/C-Raf complex in activated hepatic stellate cells may promote Tan IIA-induced apoptosis. The ring-shaped PHB complex in mitochondria may regulate mitochondrial dynamics, mitochondrial morphology, mitochondrial genome, the electron transport chain (ETC), reactive oxygen species (ROS) homeostasis, and anti-apoptotic proteins, which further prevent mitochondria-mediated apoptosis. Nuclear PHB1 co-localizes with many transcription factors, such as p53, Rb, E2F, AIF, c-myc, and c-fos, which may influence the cell cycle and tumor growth in a coordinated manner. PHB1 can upregulate p53-mediated transcription but repress E2F activity in B cell lymphoma cells, and overexpression of PHB1 protects cells from camptothecin-induced apoptosis. In the absence of p53, both PHB1 and PHB2 can contribute to P53 inducible gene 3 (PIG3)-mediated apoptosis by increasing the transcription of PIG3
